Organism: Burkholderia ambifaria (strain ATCC BAA-244 / DSM 16087 / CCUG 44356 / LMG 19182 / AMMD) (Burkholderia cepacia (strain AMMD))

Sub-pathway: L-histidine from 5-phospho-alpha-D-ribose 1-diphosphate
Step 1 of 9: ATP phosphoribosyltransferase, gene hisG (Bamb_0342), UniProt Q0BIX1, EC 2.4.2.17
  1-(5-phospho-beta-D-ribosyl)-ATP + diphosphate = 5-phospho-alpha-D-ribose 1-diphosphate + ATP [RHEA:18473]
  Location: Cytoplasm
  Function: Catalyzes the condensation of ATP and 5-phosphoribose 1-diphosphate to form N'-(5'-phosphoribosyl)-ATP (PR-ATP). Has a crucial role in the pathway because the rate of histidine biosynthesis seems to be controlled primarily by regulation of HisG enzymatic activity.
  Evidence for the pathway: by sequence model
Step 1 of 9: ATP phosphoribosyltransferase regulatory subunit, gene hisZ (Bamb_1740), UniProt Q0BEX7
  Location: Cytoplasm
  Function: Required for the first step of histidine biosynthesis. May allow the feedback regulation of ATP phosphoribosyltransferase activity by histidine.
  Evidence for the pathway: by sequence model
Step 2 of 9: Phosphoribosyl-ATP pyrophosphatase, gene hisE (Bamb_0351), UniProt Q0BIW2, EC 3.6.1.31
  1-(5-phospho-beta-D-ribosyl)-ATP + H2O = 1-(5-phospho-beta-D-ribosyl)-5'-AMP + diphosphate + H(+) [RHEA:22828]
  Location: Cytoplasm
  Evidence for the pathway: by sequence model
Step 3 of 9: Phosphoribosyl-AMP cyclohydrolase, gene hisI (Bamb_0350), UniProt Q0BIW3, EC 3.5.4.19
  1-(5-phospho-beta-D-ribosyl)-5'-AMP + H2O = 1-(5-phospho-beta-D-ribosyl)-5-[(5-phospho-beta-D-ribosylamino)methylideneamino]imidazole-4-carboxamide [RHEA:20049]
  Cofactors: Mg(2+), Zn(2+)
  Location: Cytoplasm
  Evidence for the pathway: by sequence model
Step 4 of 9: 1-(5-phosphoribosyl)-5-[(5-phosphoribosylamino)methylideneamino] imidazole-4-carboxamide isomerase, gene hisA (Bamb_0348), UniProt Q0BIW5, EC 5.3.1.16
  1-(5-phospho-beta-D-ribosyl)-5-[(5-phospho-beta-D-ribosylamino)methylideneamino]imidazole-4-carboxamide = 5-[(5-phospho-1-deoxy-D-ribulos-1-ylimino)methylamino]-1-(5-phospho-beta-D-ribosyl)imidazole-4-carboxamide [RHEA:15469]
  Location: Cytoplasm
  Evidence for the pathway: by sequence model
Step 5 of 9: Imidazole glycerol phosphate synthase subunit HisF, gene hisF (Bamb_0349), UniProt Q0BIW4, EC 4.3.2.10
  5-[(5-phospho-1-deoxy-D-ribulos-1-ylimino)methylamino]-1-(5-phospho-beta-D-ribosyl)imidazole-4-carboxamide + L-glutamine = D-erythro-1-(imidazol-4-yl)glycerol 3-phosphate + 5-amino-1-(5-phospho-beta-D-ribosyl)imidazole-4-carboxamide + L-glutamate + H(+) [RHEA:24793]
  Location: Cytoplasm
  Evidence for the pathway: by sequence model
Step 6 of 9: Imidazoleglycerol-phosphate dehydratase, gene hisB (Bamb_0345), UniProt Q0BIW8, EC 4.2.1.19
  D-erythro-1-(imidazol-4-yl)glycerol 3-phosphate = 3-(imidazol-4-yl)-2-oxopropyl phosphate + H2O [RHEA:11040]
  Location: Cytoplasm
  Evidence for the pathway: by sequence model

Pathway: L-histidine biosynthesis (amino-acid biosynthesis) in Burkholderia ambifaria (strain ATCC BAA-244 / DSM 16087 / CCUG 44356 / LMG 19182 / AMMD) (Burkholderia cepacia (strain AMMD)).
